# precorrin-3B C17-methyltransferase / cobalt-factor III methyltransferase
KEGG ortholog K05934
Symbol: cobJ, cbiH
EC: 2.1.1.131, 2.1.1.272

Reactions catalysed
* S-Adenosyl-L-methionine + Precorrin 3B <=> S-Adenosyl-L-homocysteine + Precorrin 4 (R05180)
* Cobalt-precorrin 3 + S-Adenosyl-L-methionine <=> Cobalt-precorrin 4 + S-Adenosyl-L-homocysteine (R05809)
* S-Adenosyl-L-methionine + Cobalt-factor III + Reduced acceptor <=> S-Adenosyl-L-homocysteine + Cobalt-precorrin 4 + Acceptor (R11580)

Pathways
* Porphyrin metabolism (map00860)
* Metabolic pathways (map01100)
* Biosynthesis of cofactors (map01240)

Modules
* Cobalamin biosynthesis, anaerobic, uroporphyrinogen III => sirohydrochlorin => cobyrinate a,c-diamide (M00924)
* Cobalamin biosynthesis, aerobic, uroporphyrinogen III => precorrin 2 => cobyrinate a,c-diamide (M00925)

Functional classification
* Enzymes > 2. Transferases > 2.1  Transferring one-carbon groups > 2.1.1  Methyltransferases > 2.1.1.131  precorrin-3B C17-methyltransferase
* Enzymes > 2. Transferases > 2.1  Transferring one-carbon groups > 2.1.1  Methyltransferases > 2.1.1.272  cobalt-factor III methyltransferase

Cross-references
* COG: COG1010
* GO: 0030789

References
* Debussche L et al. Biosynthesis of the corrin macrocycle of coenzyme B12 in Pseudomonas denitrificans. J Bacteriol 175:7430-40 (1993) PMID:8226690
